D2HGDH (D-2-hydroxyglutarate dehydrogenase)
Signalling relations curated in SPIKE. Organism: Homo sapiens.

Interacts with: RAB25 (IP) [PMID 17353931]